L-proline biosynthesis in Methylorubrum extorquens (strain CM4 / NCIMB 13688) (Methylobacterium extorquens)

Class: Amino-acid biosynthesis

Sub-pathway: L-glutamate 5-semialdehyde from L-glutamate
Step 2 of 2: Gamma-glutamyl phosphate reductase, gene proA (Mchl_3094), UniProt B7KS47, EC 1.2.1.41
  L-glutamate 5-semialdehyde + phosphate + NADP(+) = L-glutamyl 5-phosphate + NADPH + H(+) [RHEA:19541]
  Location: Cytoplasm
  Evidence for the pathway: by sequence model
